An enzyme

Reaction
S-adenosyl-L-methionine + isoliquiritigenin = S-adenosyl-L-homocysteine + 2'-O-methylisoliquiritigenin

Reactions in KEGG
S-Adenosyl-L-methionine + Isoliquiritigenin <=> S-Adenosyl-L-homocysteine + 2'-O-Methylisoliquiritigenin (R07242)

Substrates
S-adenosyl-L-methionine; isoliquiritigenin

Products
S-adenosyl-L-homocysteine; 2'-O-methylisoliquiritigenin

Name of this enzyme: isoliquiritigenin 2'-O-methyltransferase
EC 2.1.1.154
Class: Transferases > Transferring one-carbon groups > Methyltransferases
Systematic name: S-adenosyl-L-methionine:isoliquiritigenin 2'-O-methyltransferase
Also called: chalcone OMT; CHMT

Comment
Not identical to EC 2.1.1.65, licodione 2'-O-methyltransferase [2]. While EC 2.1.1.154, isoliquiritigenin 2'-O-methyltransferase can use licodione as a substrate, EC 2.1.1.65 cannot use isoliquiritigenin as a substrate.

Orthologs
isoliquiritigenin 2'-O-methyltransferase (CHMT, K21553)

History
EC 2.1.1.154 created 2004

References
Maxwell CA et al. Identification, purification, and characterization of S-adenosyl-L-methionine: isoliquiritigenin 2'-O-methyltransferase from alfalfa (Medicago sativa L.). Arch Biochem Biophys 293:158-66 (1992) PMID:1731632
Ichimura M et al. Enzymic O-methylation of isoliquiritigenin and licodione in alfalfa and licorice cultures. Phytochemistry 44:991-5 (1997) PMID:9055445
